RKI1 (SGD:S000005621)
GO-CAM causal activity model. Organism: Saccharomyces cerevisiae S288C.

Annotated activities:
- RKI1 acts in pyridoxine biosynthetic process [mutant phenotype: PMID 14690456]
- RKI1 acts in pentose-phosphate shunt [mutant phenotype: PMID 8929392]
- RKI1 has ribose-5-phosphate isomerase activity [mutant phenotype: PMID 8929392]
Other statements:
- RKI1 (located in cytoplasm) [high throughput direct assay: PMID 14562095]
- RKI1 (located in nucleus) [high throughput direct assay: PMID 14562095]